Ortholog: PRA1 family protein 2
KEGG ortholog K20392
Symbol: PRAF2

## Genes in model organisms
  Homo sapiens (human): PRAF2
  Mus musculus (house mouse): Praf2
  Rattus norvegicus (rat): Praf2
